RHEA:56668: 7beta-hydroxy-3-oxochol-24-oyl-CoA 4-desaturase

Enzyme classification: EC 1.3.1.116, 7beta-hydroxy-3-oxochol-24-oyl-CoA 4-desaturase
Equation: 7beta-hydroxy-3-oxochol-24-oyl-CoA + NAD(+) = 7beta-hydroxy-3-oxochol-4-en-24-oyl-CoA + NADH + H(+)
Left side:
- 7beta-hydroxy-3-oxochol-24-oyl-CoA [7β-hydroxy-3-oxochol-24-oyl-CoA(4−)]: CHEBI:140637; formula C45H68N7O19P3S, charge -4; SMILES C[C@H](CCC(=O)SCCNC(=O)CCNC(=O)[C@H](O)C(C)(C)COP(=O)([O-])OP(=O)([O-])OC[C@H]1O[C@@H](n2cnc3c(N)ncnc32)[C@H](O)[C@@H]1OP(=O)([O-])[O-])[C@H]1CC[C@H]2[C@@H]3[C@@H](O)C[C@@H]4CC(=O)CC[C@]4(C)[C@H]3CC[C@]12C
- NAD(+) [NAD(1−)]: CHEBI:57540; formula C21H26N7O14P2, charge -1; SMILES NC(=O)c1ccc[n+]([C@@H]2O[C@H](COP(=O)([O-])OP(=O)([O-])OC[C@H]3O[C@@H](n4cnc5c(N)ncnc54)[C@H](O)[C@@H]3O)[C@@H](O)[C@H]2O)c1
Right side:
- 7beta-hydroxy-3-oxochol-4-en-24-oyl-CoA [7β-hydroxy-3-oxochol-4-en-24-oyl-CoA(4−)]: CHEBI:140638; formula C45H66N7O19P3S, charge -4; SMILES C[C@H](CCC(=O)SCCNC(=O)CCNC(=O)[C@H](O)C(C)(C)COP(=O)([O-])OP(=O)([O-])OC[C@H]1O[C@@H](n2cnc3c(N)ncnc32)[C@H](O)[C@@H]1OP(=O)([O-])[O-])[C@H]1CC[C@H]2[C@@H]3[C@@H](O)CC4=CC(=O)CC[C@]4(C)[C@H]3CC[C@]12C
- NADH [NADH(2−)]: CHEBI:57945; formula C21H27N7O14P2, charge -2; SMILES NC(=O)C1=CN([C@@H]2O[C@H](COP(=O)([O-])OP(=O)([O-])OC[C@H]3O[C@@H](n4cnc5c(N)ncnc54)[C@H](O)[C@@H]3O)[C@@H](O)[C@H]2O)C=CC1
- H(+) [hydron]: CHEBI:15378; formula H, charge 1; SMILES [H+]
Reaction SMILES (left to right): [H][C@@]12CC(=O)CC[C@]1(C)[C@@]1([H])CC[C@]3(C)[C@@]([H])([C@]([H])(C)CCC(=O)SCCNC(=O)CCNC(=O)[C@H](O)C(C)(C)COP(=O)([O-])OP(=O)([O-])OC[C@H]4O[C@@H](N5C=NC6=C5N=CN=C6N)[C@H](O)[C@@H]4OP(=O)([O-])[O-])CC[C@@]3([H])[C@]1([H])[C@@H](O)C2.NC(=O)C1=CC=C[N+]([C@@H]2O[C@H](COP(=O)([O-])OP(=O)([O-])OC[C@H]3O[C@@H](N4C=NC5=C4N=CN=C5N)[C@H](O)[C@@H]3O)[C@@H](O)[C@H]2O)=C1>>[H][C@]12CC[C@]3(C)[C@@]([H])([C@]([H])(C)CCC(=O)SCCNC(=O)CCNC(=O)[C@H](O)C(C)(C)COP(=O)([O-])OP(=O)([O-])OC[C@H]4O[C@@H](N5C=NC6=C5N=CN=C6N)[C@H](O)[C@@H]4OP(=O)([O-])[O-])CC[C@@]3([H])[C@]1([H])[C@@H](O)CC1=CC(=O)CC[C@@]12C.NC(=O)C1=CN([C@@H]2O[C@H](COP(=O)([O-])OP(=O)([O-])OC[C@H]3O[C@@H](N4C=NC5=C4N=CN=C5N)[C@H](O)[C@@H]3O)[C@@H](O)[C@H]2O)C=CC1.[H+]
Status: approved, chemically balanced.
Cross-references: MetaCyc RXN-17416

Enzymes curated in Swiss-Prot (1 proteins, 1 organisms):
- Clostridium scindens (strain JCM 10418 / VPI 12708): baiH, 7-beta-hydroxy-3-oxochol-24-oyl-CoA 4-desaturase (P32370; experimental; PMID:18047844)

Literature: PMID:7599167, PMID:8491719, PMID:18047844
